V4-1: pathway-derived functional interactions
Reactome functional interaction network. Organism: Homo sapiens.

- V4-1 acts on [catalysis, same complex, shared input] VAV1, VAV2, VAV3.
- V4-1 acts on [catalysis] BTK, C2, C4A, C4B, GAB2, GRAP2, GRB2, ITK, LAT, LAT2, LCP2, PRKCQ, RAC1, SHC1, SOS1, TEC.
- V4-1 acts on and is acted on by [activation, catalysis, same complex, shared input] C1QA, C1QB, C1QC.
- V4-1 acts on and is acted on by [catalysis, same complex, shared input] CD247, CD3G, FCGR1A, FCGR2A, FCGR3A, IGHG1, IGHG2, IGHG3, IGHG4, IGHV, IGHV1-2, IGHV1-46, IGHV1-69, IGHV2-5, IGHV2-70, IGHV3-11, IGHV3-13, IGHV3-23, IGHV3-30, IGHV3-33, IGHV3-48, IGHV3-53, IGHV3-7, IGHV3-9, IGHV4-34, IGHV4-39, IGHV4-59, IGHV7-81, IGLC1, IGLC2, IGLC3, IGLC6, IGLC7, PLCG1, PLCG2, SYK.
- V4-1 acts on and is acted on by [catalysis, shared input] IGKC, IGKV1-12, IGKV1-16, IGKV1-17, IGKV1-33, IGKV1-39, IGKV1-5, IGKV1D-12, IGKV1D-16, IGKV2-29, IGKV2-30, IGKV2D-28, IGKV2D-30, IGKV2D-40, IGKV3-11, IGKV3-15, IGKV3-20, IGKV3D-20, IGKV4-1, IGKV5-2, IGLV, IGLV1-40, IGLV1-44, IGLV1-47, IGLV1-51, IGLV2-11, IGLV2-14, IGLV2-23, IGLV2-8, IGLV3-1, IGLV3-19, IGLV3-21, IGLV3-25, IGLV3-27, IGLV6-57, IGLV7-43, V1-11, V1-13, V1-16, V1-20, V1-3, V1-5, V1-7, V1-9, V2-11, V2-15, V2-17, V2-19, V2-8, V3-2, V3-3, V3-4, V4-2, V4-6, V5-1, V5-4, V5-6.
- V4-1 is acted on by [activation] CRP.
- V4-1 is acted on by [catalysis, same complex] LYN.
- V4-1 is acted on by [catalysis] FGR, FYN, HCK, SRC, YES1.
- V4-1 is functionally linked, without direction, to [same complex, shared input] CRK, DOCK1, ELMO1, ELMO2, FCAMR, FCER1A, FCER1G, FCGR2B, MS4A2, PIK3CA, PIK3CB, PIK3R1, PIK3R2, SERPING1.
- V4-1 is functionally linked, without direction, to [same complex] AMBP, C1R, C1S, IGHA1, IGHA2, IGHE, JCHAIN.
- V4-1 is functionally linked, without direction, to [shared input] ACTR2, ACTR3, ARPC1A, ARPC1B, ARPC2, ARPC3, ARPC4, ARPC5, MYH2, MYO1C.